resveratrol degradation

Source: MetaCyc pathway diagram

Identifier: PWY-6667

Processes:
1. O2 + trans-resveratrol => 4-hydroxybenzaldehyde + 3,4-dihydroxybenzaldehyde
   catalysed by: resveratrol cleavage oxygenase
